pathway: Vitamin B6 metabolism

ModelSEED model template for human. Each reaction is followed by the functional roles that bring it into a model.

H2O + NAD + D-Erythrose4-phosphate => NADH + 2 H+ + 4-Phosphoerythronate (rxn01331; conditional)
  requires: NAD-dependent glyceraldehyde-3-phosphate dehydrogenase (EC 1.2.1.12) OR D-erythrose-4-phosphate dehydrogenase (EC 1.2.1.72)
NAD + 4-Phosphoerythronate <=> NADH + H+ + 2-Oxo-3-hydroxy-4-phosphobutanoate (rxn02939; conditional)
  requires: Erythronate-4-phosphate dehydrogenase (EC 1.1.1.290) OR 4-phosphoerythronate dehydrogenase (EC 1.1.1.290)
2-Oxoglutarate + 4-(Phosphonooxy)-threonine <=> L-Glutamate + 2-Oxo-3-hydroxy-4-phosphobutanoate (rxn03445; conditional)
  requires: Phosphoserine aminotransferase (EC 2.6.1.52)
Pyridoxal phosphate + L-Glutamate => L-Glutamine + Glyceraldehyde3-phosphate + D-Ribulose5-phosphate (rxn15678; gapfilling)
L-Glutamine + Glyceraldehyde3-phosphate + D-Ribulose5-phosphate => 3 H2O + Phosphate + Pyridoxal phosphate + L-Glutamate + H+ (rxn05144; conditional)
  requires: Pyridoxine biosynthesis glutamine amidotransferase, glutaminase subunit (EC 2.4.2.-) OR Pyridoxine biosynthesis glutamine amidotransferase, synthase subunit (EC 2.4.2.-)
H2O + Pyridoxal phosphate => Phosphate + Pyridoxal (rxn00123; conditional)
ATP + Pyridoxal <=> ADP + Pyridoxal phosphate + H+ (rxn00124; conditional)
  requires: Pyridoxal kinase (EC 2.7.1.35)
Pyruvate + Pyridoxamine phosphate <=> Pyridoxal phosphate + D-Alanine (rxn00848; conditional)
2-Oxoglutarate + Pyridoxamine phosphate <=> Pyridoxal phosphate + D-Glutamate (rxn01154; conditional)
2-Oxoglutarate + PM <=> D-Glutamate + Pyridoxal (rxn04071; conditional)
NAD + Pyridoxal <=> NADH + H+ + 4-Pyridoxolactone (rxn01248; conditional)
  requires: pyridoxal 4-dehydrogenase (EC 1.1.1.107)
H2O + 4-Pyridoxolactone <=> H+ + 4-Pyridoxate (rxn02145; conditional)
NAD + 4-Pyridoxate <=> NADH + H+ + 5-Formyl-3-hydroxy-2-methylpyridine-4-carboxylate (rxn11565; gapfilling)
H+ + 3-Hydroxy-2-methylpyridine-4,5-dicarboxylate <=> CO2 + 3-Hydroxy-2-methylpyridine-5-carboxylate (rxn02477; conditional)
NADH + O2 + 3-Hydroxy-2-methylpyridine-5-carboxylate <=> NAD + 2-(Acetamidomethylene)succinate (rxn02427; conditional)
  requires: 3-hydroxy-2-methylpyridinecarboxylate dioxygenase (EC 1.14.12.4)
2 H2O + H+ + 2-(Acetamidomethylene)succinate => CO2 + NH3 + Acetate + 4-Oxobutanoate (rxn01205; conditional)
  requires: 2-(acetamidomethylene)succinate hydrolase (EC 3.5.1.29)
H+ + 5-Pyridoxate <=> H2O + 5-Pyridoxolactone (rxn03149; gapfilling)
NADPH + O2 + 5-Pyridoxate <=> NADP + 2-(Acetamidomethylene)-3-(hydroxymethyl)succinate (rxn03139; conditional)
2 H2O + H+ + 2-(Acetamidomethylene)-3-(hydroxymethyl)succinate <=> CO2 + NH3 + Acetate + 2-(Hydroxymethyl)-4-oxobutanoate (rxn03048; conditional)
H2O + 4-(Phosphonooxy)-threonine => Phosphate + 4-Hydroxy-L-threonine (rxn03446; conditional)
  requires: Threonine synthase (EC 4.2.3.1)
NAD + 4-(Phosphonooxy)-threonine <=> NADH + H+ + 2-Amino-3-oxo-4-phosphonooxybutyrate (rxn03951; conditional)
  requires: 4-hydroxythreonine-4-phosphate dehydrogenase (EC 1.1.1.262)
H+ + 2-Amino-3-oxo-4-phosphonooxybutyrate => CO2 + 3-Amino-2-oxopropyl phosphate (rxn05116; conditional)
1-deoxy-D-xylulose5-phosphate + 3-Amino-2-oxopropyl phosphate => 2 H2O + Phosphate + H+ + Pyridoxine phosphate (rxn04070; conditional)
  requires: Pyridoxine 5'-phosphate synthase (EC 2.6.99.2)
O2 + Pyridoxine phosphate => Pyridoxal phosphate + H2O2 (rxn00209; conditional)
  requires: Pyridoxamine 5'-phosphate oxidase (EC 1.4.3.5) OR pyridoxal 5'-phosphate synthase (EC 1.4.3.5)
H2O + O2 + Pyridoxamine phosphate => NH3 + Pyridoxal phosphate + H2O2 (rxn00208; conditional)
  requires: Pyridoxamine 5'-phosphate oxidase (EC 1.4.3.5) OR pyridoxal 5'-phosphate synthase (EC 1.4.3.5)
NADP + Pyridoxol <=> NADPH + H+ + Pyridoxal (rxn01249; conditional)
  requires: pyridoxine 4-dehydrogenase (EC 1.1.1.65)
H2O + O2 + Pyridoxal <=> H2O2 + H+ + 4-Pyridoxate (rxn11559; conditional)
  requires: aldehyde oxidase (EC 1.2.3.1)
H2O + O2 + PM <=> NH3 + H2O2 + Pyridoxal (rxn01251; conditional)
  requires: pyridoxal 5'-phosphate synthase (EC 1.4.3.5)
Pyruvate + PM <=> L-Alanine + Pyridoxal (rxn01253; conditional)
Oxaloacetate + PM <=> L-Aspartate + Pyridoxal (rxn01254; conditional)
O2 + Pyridoxol => H2O2 + Pyridoxal (rxn01252; conditional)
  requires: Pyridoxine 4-oxidase (EC 1.1.3.12) OR pyridoxine 4-oxidase (EC 1.1.3.12) OR pyridoxal 5'-phosphate synthase (EC 1.4.3.5)
ATP + Pyridoxol <=> ADP + H+ + Pyridoxine phosphate (rxn01396; conditional)
  requires: Pyridoxal kinase (EC 2.7.1.35)
H2O + Pyridoxine phosphate => Phosphate + Pyridoxol (rxn01398; conditional)
O2 + Pyridoxol <=> H2O2 + Isopyridoxal (rxn01397; conditional)
  requires: pyridoxine 5-dehydrogenase (EC 1.1.99.9)
ATP + PM <=> ADP + H+ + Pyridoxamine phosphate (rxn01807; conditional)
  requires: Pyridoxal kinase (EC 2.7.1.35)
Phosphate + PM <=> H2O + Pyridoxamine phosphate (rxn01808; conditional)
NADPH + O2 + 3-Hydroxy-2-methylpyridine-5-carboxylate <=> NADP + 2-(Acetamidomethylene)succinate (rxn02428; conditional)
  requires: 3-hydroxy-2-methylpyridinecarboxylate dioxygenase (EC 1.14.12.4)
Pyridoxol => L-Alanine + 2-Oxobutyrate + Glycolaldehyde (rxn15553; gapfilling)
Pyridoxol => 2-Oxobutyrate + D-Alanine + Glycolaldehyde (rxn15554; gapfilling)